nicotinate-mononucleotide adenylyltransferase (Probable nicotinate-nucleotide adenylyltransferase, nadD, UniProt B7V8A6)

Organism: Pseudomonas aeruginosa LESB58
EC: 2.7.7.18

Function
Catalyzes the reversible adenylation of nicotinate mononucleotide (NaMN) to nicotinic acid adenine dinucleotide (NaAD).

Reactions catalysed
nicotinate β-D-ribonucleotide + Adenosine triphosphate + Hydrogen Ion => Pyrophosphate + Nicotinic acid adenine dinucleotide